YGL108C (SGD:S000003076)
Organism: Saccharomyces cerevisiae S288C
Type: Gene Ontology causal activity model

Annotated activities:
- YGL108C has no recorded biological process [GO_REF:0000015]
- YGL108C has no recorded molecular function [GO_REF:0000015]
Other statements:
- YGL108C (located in cytosol) [PMID 26928762]